Fut4 (MGI:MGI:95594)
GO-CAM causal activity model. Organism: Mus musculus.

Other statements:
- Fut4 (located in cell periphery) [direct assay: PMID 16099728]
- Fut4 (located in cell surface (part of germ cell; part of primordial germ cell of gonad)) [direct assay: PMID 15063176]